Relations of Homo sapiens OR10G2 in Comparative Toxicogenomics Database, through Pathway Commons
Gene-to-gene relations here were derived automatically, often by joining two papers through a shared chemical. They need not mean that one gene acts on the other.

OR10G2 is affected by 17beta-estradiol [PMID 22574217]; CGP 52608 [PMID 28238834]; Resveratrol [PMID 23557933]; benzo[a]pyrene [PMID 27901495]; copper(II) sulfate [PMID 19549813].
OR10G2 is in a complex with RORA.